med23 (ZFIN:ZDB-GENE-040724-82)
GO-CAM causal activity model. Organism: Danio rerio.

Annotated activities:
- med23 acts causally upstream of or within circulatory system development [PMID 22972934]
- med23 acts causally upstream of or within pigmentation [PMID 28834744]
- med23 acts causally upstream of or within negative regulation of neurogenesis [PMID 25564654]